Organism: Pseudomonas paraeruginosa (strain DSM 24068 / PA7) (Pseudomonas aeruginosa (strain PA7))

Sub-pathway: 3-deoxy-D-manno-octulosonate from D-ribulose 5-phosphate
Step 2 of 3: 2-dehydro-3-deoxyphosphooctonate aldolase, gene kdsA (PSPA7_1503), UniProt A6V1F2, EC 2.5.1.55
  D-arabinose 5-phosphate + phosphoenolpyruvate + H2O = 3-deoxy-alpha-D-manno-2-octulosonate-8-phosphate + phosphate [RHEA:14053]
  Location: Cytoplasm
  Evidence for the pathway: by sequence model

Pathway: 3-deoxy-D-manno-octulosonate biosynthesis (carbohydrate biosynthesis) in Pseudomonas paraeruginosa (strain DSM 24068 / PA7) (Pseudomonas aeruginosa (strain PA7)).
